neuromuscular junction development enabled by borcs8 Drer
GO-CAM causal activity model. Organism: Danio rerio.
Gene products: borcs8

Activities:
1. activity of borcs8 [PMID 38128568]
   is causally upstream of or within neuromuscular junction development [PMID 38128568]